MNXR164984: [histone H3]-trimethyl-L-lysine(27) demethylase

Reaction: a [histone H3] N6-methyl-L-lysine-27 (MNXM1089739) + 2 formaldehyde (MNXM1364673) + 2 CO2 (MNXM13) + 2 succinate (MNXM25) = a [histone H3] N6,N6,N6-trimethyl-L-lysine-27 (MNXM1089741) + 2 2-oxoglutarate (MNXM1368744) + 2 O2 (MNXM735438)
Mass and charge balanced.
Compounds:
- a [histone H3] N6-methyl-L-lysine-27 (MNXM1089739; metacycM:Histone-H3-K27m1), C7H15N2O*2, charge 1, SMILES [*]N[C@@H](CCCC[NH2+]C)C([*])=O
- formaldehyde (MNXM1364673; chebi:16842), CH2O, charge 0, SMILES [H]C([H])=O
- CO2 (MNXM13; chebi:16526), CO2, charge 0, SMILES O=C=O
- succinate (MNXM25; chebi:30031), C4H4O4, charge -2, SMILES O=C([O-])CCC(=O)[O-]
- a [histone H3] N6,N6,N6-trimethyl-L-lysine-27 (MNXM1089741; metacycM:Histone-H3-K27m3), C9H19N2O*2, charge 1, SMILES [*]N[C@@H](CCCC[N+](C)(C)C)C([*])=O
- 2-oxoglutarate (MNXM1368744; chebi:16810), C5H4O5, charge -2, SMILES O=C([O-])CCC(=O)C(=O)[O-]
- O2 (MNXM735438; chebi:15379), O2, charge 0, SMILES O=O
EC numbers: 1.14.11.68 ([histone H3]-trimethyl-L-lysine(27) demethylase)

The same reaction in each source database:
- MetaCyc RXN-20640: a [histone H3] N6,N6,N6-trimethyl-L-lysine-27 + 2 2-oxoglutarate + 2 dioxygen => a [histone H3] N6-methyl-L-lysine-27 + 2 formaldehyde + 2 succinate + 2 CO2
